TGFB signalling pathway with FOXN3
Recent Advances in Understanding FOXN3 in Breast Cancer, and Other Malignancies. Xiangyi Kong, et al. Front Oncol. 2019;9:234. PMC6555274, Figure 4

The TGF-β signalling pathway with showing key disease genes, drug targets, and the regulation relationship with FOXN3.

Automatic matches of the figure's words to Homo sapiens gene names (unchecked): BAMBI, SMAD4, IFNG, SMAD7, FOXN3, RBX1, SKP1, LTBP1, SP1, RHOA, FST, PITX2, NODAL, CUL1, DAXX
